Organism: Haemophilus influenzae (strain 86-028NP)

Member: Putative 8-amino-7-oxononanoate synthase, gene bioF (NTHI1580), UniProt Q4QKR3, EC 2.3.1.47
  6-carboxyhexanoyl-[ACP] + L-alanine + H(+) = (8S)-8-amino-7-oxononanoate + holo-[ACP] + CO2 [RHEA:42288]
  Cofactors: pyridoxal 5'-phosphate
  Function: Catalyzes the decarboxylative condensation of pimeloyl-[acyl-carrier protein] and L-alanine to produce 8-amino-7-oxononanoate (AON), [acyl-carrier protein], and carbon dioxide.

Sub-pathway: biotin from 7,8-diaminononanoate
Step 2 of 2: Biotin synthase, gene bioB (NTHI1188), UniProt Q4QLQ0, EC 2.8.1.6
  (4R,5S)-dethiobiotin + (sulfur carrier)-SH + 2 reduced [2Fe-2S]-[ferredoxin] + 2 S-adenosyl-L-methionine = (sulfur carrier)-H + biotin + 2 5'-deoxyadenosine + 2 L-methionine + 2 oxidized [2Fe-2S]-[ferredoxin] [RHEA:22060]
  Cofactors: [4Fe-4S] cluster, [2Fe-2S] cluster
  Function: Catalyzes the conversion of dethiobiotin (DTB) to biotin by the insertion of a sulfur atom into dethiobiotin via a radical-based mechanism.
  Evidence for the pathway: by sequence model

Pathway: biotin biosynthesis (cofactor biosynthesis) in Haemophilus influenzae (strain 86-028NP).
